EC 1.14.19.41: sterol 22-desaturase

Class: Oxidoreductases (EC 1.-.-.-) > Acting on paired donors, with incorporation or reduction of molecular oxygen. The oxygen incorporated need not be derived from O2 (EC 1.14.-.-) > With oxidation of a pair of donors resulting in the reduction of molecular oxygen to two molecules of water (EC 1.14.19.-)
Reaction catalysed:
- 5-dehydroepisterol + NADPH + O2 + H(+) = ergosta-5,7,22,24(28)-tetraen-3beta-ol + NADP(+) + 2 H2O
Rhea reactions: 5-dehydroepisterol + NADPH + O2 + H(+) = ergosta-5,7,22,24(28)-tetraen-3beta-ol + NADP(+) + 2 H2O (RHEA:33467); sitosterol + NADPH + O2 + H(+) = stigmasterol + NADP(+) + 2 H2O (RHEA:46576)
Comments:
- The enzyme, found in yeast and plants, catalyzes the introduction of a double bond between the C-22 and C-23 carbons of certain sterols.
- In yeast the enzyme acts on ergosta-5,7,24(28)-trien-3beta-ol, a step in the biosynthesis of ergosterol.
- The enzyme from the plant Arabidopsis thaliana acts on sitosterol and 24-epi-campesterol, producing stigmasterol and brassicasterol, respectively.
Cofactors recorded on its proteins: heme (11)
Pathways recorded on its proteins:
- Steroid biosynthesis; sterol biosynthesis (4)
- Steroid metabolism; ergosterol biosynthesis (4)
- Steroid metabolism; ergosterol biosynthesis; ergosterol from zymosterol (2)

Swiss-Prot proteins (11 in 7 organisms):
- Arabidopsis thaliana (Mouse-ear cress): CYP710A1 (O64697), CYP710A2 (O64698), CYP710A3 (Q9ZV29), CYP710A4 (Q9ZV28)
- Aspergillus fumigatus (strain ATCC MYA-4609 / CBS 101355 / FGSC A1100 / Af293) (Neosartorya fumigata): erg5 (Q4WK25)
- Candida albicans (strain SC5314 / ATCC MYA-2876) (Yeast): ERG5 (G1UB11)
- Gibberella zeae (strain ATCC MYA-4620 / CBS 123657 / FGSC 9075 / NRRL 31084 / PH-1) (Wheat head blight fungus) (Fusarium graminearum): ERG5A (I1RE80), ERG5B (A0A098DJ84)
- Saccharomyces cerevisiae (strain ATCC 204508 / S288c) (Baker's yeast): ERG5 (P54781)
- Schizosaccharomyces pombe (strain 972 / ATCC 24843) (Fission yeast): erg5 (O13820)
- Solanum lycopersicum (Tomato) (Lycopersicon esculentum): CYP710A11 (Q1T7C2)
